EC 4.2.3.216: somaliensene A synthase

Class: Lyases (EC 4.-.-.-) > Carbon-oxygen lyases (EC 4.2.-.-) > Acting on phosphates (EC 4.2.3.-)
Reaction catalysed:
- (2E,6E,10E,14E)-geranylfarnesyl diphosphate = somaliensene A + diphosphate
Rhea reactions: (2E,6E,10E,14E)-geranylfarnesyl diphosphate = somaliensene A + diphosphate (RHEA:78279)
Comments:
- A sesterterpenoid synthase enzyme isolated from the bacterium Streptomyces somaliensis.
- The enzyme also produces somalensene B (cf. EC 4.2.3.217).
Cofactors recorded on its proteins: Mg(2+) (1)
Pathways recorded on its proteins:
- Secondary metabolite biosynthesis; terpenoid biosynthesis (1)

Swiss-Prot proteins (1 in 1 organisms):
- Streptomyces somaliensis (strain ATCC 33201 / DSM 40738 / JCM 12659 / KCTC 9044 / NCTC 11332 / NRRL B-12077 / IP 733): stsC (P0DXD5)
